A compound

## Properties
* Formula: C14H10O5
* Exact mass: 258.0528
* Mol weight: 258.23

Name of this compound: Norrubrofusarin
KEGG compound C17671

## Cross-references
* PubChem: 96024014
* KNApSAcK: C00030836
* NIKKAJI: J156.592C
